Ortholog: Autographiviridae exonuclease
KEGG ortholog K27299
